Inverse design framework for energy-storage ferroelectric ceramics inspired by Landau-Ginzburg-Devonshire theory
Active learning in latent spaces enables rapid inverse design of ferroelectric ceramics for energy storage. Zhaochen Xi, et al. Nat Commun. 2026;17(NA). PMC13168451, F1

a Free-energy landscape of ferroelectric-based systems, representing the high-dimensional mapping of configurational states to their energies. b Architecture of the conditional Variational Autoencoder (cVAE) network, and the latent space encodes both chemical and microstructure information. c Active learning optimization-driven inverse design workflow, where the sampling trajectory (black line) represents the optimization pathway within the latent space
